SynGO synapse annotation of Slc17a8
Organism: Mus musculus
Type: Gene Ontology causal activity model
Rationale: Localization of VGLUT3 on synaptic vesicles. Figure 4: electron microscopic postembedding immunogold labelings of VGLUT3 in CA1 hippocampal region. The presence of gold particles spatially related to synaptic vesicle membranes in the WT slices together with an absence of staining in VGLUT3 KO slices suggests that VGLUT3 is an integral protein of the SV membrane. Figure 6 demonstrates western blot analysis of SVs immunoisolated from WT mouse brains using VGAT or VGLUT3 antibodies after fractionation. The positive western blot signal in these fraction indicates that VGLUT3 is an integral protein of the SV membrane.. Experimental description: Figure 4. VGLUT3 and VGAT are associated with the same synaptic vesicles in wild-type mice, and VGLUT3 knockouts are devoid of VGLUT3 immunogold labeling. For Figure 6 'Immunoisolation of synaptic vesicles Six mice were killed by decapitation, and whole-brain synaptic vesicles were isolated according to the protocol by Erickson et al. (1990).'
Gene products: Slc17a8

Annotated activities:
1. activity of Slc17a8 [cell fractionation, electron microscopy, immunodetection assay, knockout, qualitative western immunoblotting: PMID 23633129]
   occurs in: synaptic vesicle membrane (part of hippocampal formation) [PMID 23633129]